MNXR129474: carbonyl reductase (NADPH)

Reaction: NADH + H(+) + 4-nitroacetophenone = 1-(4-Nitrophenyl)ethanol + NAD(+)
Mass and charge balanced.
Compounds:
- NADH (MNXM10; chebi:57945), C21H27N7O14P2, charge -2, SMILES NC(=O)C1=CN([C@@H]2O[C@H](COP(=O)([O-])OP(=O)([O-])OC[C@H]3O[C@@H](N4C=NC5=C4N=CN=C5N)[C@H](O)[C@@H]3O)[C@@H](O)[C@H]2O)C=CC1
- H(+) (MNXM1; mnx:PROTON), H, charge 1, SMILES [H+]
- 4-nitroacetophenone (MNXM37657; chebi:28735), C8H7NO3, charge 0, SMILES CC(=O)C1=CC=C([N+](=O)[O-])C=C1
- 1-(4-Nitrophenyl)ethanol (MNXM164027; sabiorkM:22961), C8H9NO3, charge 0, SMILES CC(O)C1=CC=C([N+](=O)[O-])C=C1
- NAD(+) (MNXM8; chebi:57540), C21H26N7O14P2, charge -1, SMILES NC(=O)C1=CC=C[N+]([C@@H]2O[C@H](COP(=O)([O-])OP(=O)([O-])OC[C@H]3O[C@@H](N4C=NC5=C4N=CN=C5N)[C@H](O)[C@@H]3O)[C@@H](O)[C@H]2O)=C1
EC numbers: 1.1.1.184 (carbonyl reductase (NADPH)); 1.1.1.188 (prostaglandin-F synthase); 1.1.1.50 (3alpha-hydroxysteroid 3-dehydrogenase (Si-specific))

The same reaction in each source database:
- SABIO-RK 10140: NADH + H+ + 4-Nitroacetophenone = NAD+ + 1-(4-Nitrophenyl)ethanol
